MNXR204873: reaction in the MetaNetX namespace

Reaction: acetyl-CoA (MNXM1104266) + Glucosamine-1P (MNXM55169) = N-acetyl-alpha-D-glucosamine 1-phosphate (MNXM1105798) + 2 H(+) (MNXM1) + CoA (MNXM727276)
Mass and charge balanced.
Compounds:
- acetyl-CoA (MNXM1104266; chebi:57288), C23H34N7O17P3S, charge -4, SMILES CC(=O)SCCNC(=O)CCNC(=O)[C@H](O)C(C)(C)COP(=O)([O-])OP(=O)([O-])OC[C@H]1O[C@@H](N2C=NC3=C2N=CN=C3N)[C@H](O)[C@@H]1OP(=O)([O-])[O-]
- Glucosamine-1P (MNXM55169; chebi:174383), C6H14NO8P, charge 0, SMILES N[C@H]1[C@H](OP(=O)(O)O)O[C@H](CO)[C@@H](O)[C@@H]1O
- N-acetyl-alpha-D-glucosamine 1-phosphate (MNXM1105798; chebi:57776), C8H14NO9P, charge -2, SMILES CC(=O)N[C@H]1[C@@H](OP(=O)([O-])[O-])O[C@H](CO)[C@@H](O)[C@@H]1O
- H(+) (MNXM1; mnx:PROTON), H, charge 1, SMILES [H+]
- CoA (MNXM727276; chebi:57287), C21H32N7O16P3S, charge -4, SMILES CC(C)(COP(=O)([O-])OP(=O)([O-])OC[C@H]1O[C@@H](N2C=NC3=C2N=CN=C3N)[C@H](O)[C@@H]1OP(=O)([O-])[O-])[C@@H](O)C(=O)NCCC(=O)NCCS

The same reaction in each source database:
- VMH G1PACT: Acetyl-CoA + D-Glucosamine 1-phosphate => h + Coenzyme A + N-Acetyl-D-glucosamine 1-phosphate
